MPC2: pathway-derived functional interactions
Reactome functional interaction network. Organism: Homo sapiens.

MPC2 is functionally linked, without direction, to [same complex] MPC1, MPC1L.